Organism: Photorhabdus laumondii subsp. laumondii (strain DSM 15139 / CIP 105565 / TT01) (Photorhabdus luminescens subsp. laumondii)

Sub-pathway: D-fructose 6-phosphate from N-acetylneuraminate
Step 5 of 5: Glucosamine-6-phosphate deaminase, gene nagB (plu1317), UniProt Q7MB61, EC 3.5.99.6
  alpha-D-glucosamine 6-phosphate + H2O = beta-D-fructose 6-phosphate + NH4(+) [RHEA:12172]
  Regulation: Allosterically activated by N-acetylglucosamine 6-phosphate (GlcNAc6P).
  Function: Catalyzes the reversible isomerization-deamination of glucosamine 6-phosphate (GlcN6P) to form fructose 6-phosphate (Fru6P) and ammonium ion.
  Evidence for the pathway: by sequence model

Pathway: N-acetylneuraminate degradation (amino-sugar metabolism) in Photorhabdus laumondii subsp. laumondii (strain DSM 15139 / CIP 105565 / TT01) (Photorhabdus luminescens subsp. laumondii).
